EC 7.3.2.4: ABC-type nitrate transporter (BRENDA) (part 3 of 3)
Reaction: ATP + H2O + nitrate-[nitrate-binding protein][side 1] = ADP + phosphate + nitrate[side 2] + [nitrate-binding protein][side 1]

Guan, Y.; Liu, D.F.; Qiu, J.; Liu, Z.J.; He, Y.N.; Fang, Z.J.; Huang, X.H.; Gong, J.M. The nitrate transporter OsNPF7.9 mediates nitrate allocation and the divergent nitrate use efficiency between indica and japonica rice (2022), Plant Physiol., 189, 215-229.
Organisms: Oryza sativa Japonica Group
Protein: Os02g0689900 (Q0DYI7)
Function: physiological function (nitrate allocation mediated by NPF7.9 is essential for balancing rice growth and stress tolerance. Nitrate allocation from roots to shoots is decreased in Npf7.9 mutants. Biomass, grain yield, and nitrogen use efficiency decrease in the mutant dependent on nitrate availability. In Npf7.9 mutants, less K accumulates in mutant shoots than in wild-type when supplied with 1 mM NH4NO3, but not with 0.25 mM NH4NO3)
Localisation: plasma membrane
Source tissue: root; xylem (expresses preferentially in xylem parenchyma cells of vasculature tissues)
Variants: a single nucleotide polymorphism leads to an H433R substitution in subspecies indica. The indica type shows a significantly stronger nitrate uptake ability than the japonica type. Transgenic japonica lines harboring the indica allele translocate more nitrate to shoots and generally grow better than the japonica wild-type
Names used: NPF7.9; Os02g0689900